Possible Homo sapiens genes, matched automatically to the figure's text: TNFRSF10B, TP53, TNFRSF10A, CASP8, BCL2, CASP9, CASP3, BAX, FADD

Caption: Schemes of the opposing responses of p53 after lupulone treatment in SW620 and SW480 cells. (A) In SW620 cells, lupulone induced apoptosis by activating the extrinsic apoptotic signaling pathway involving TRAIL-DR4/DR5 receptors and caspases activation []. In these cells, p53 plays a proapoptotic role. Lupulone upregulated p53 transcription and protein expression; p53 accumulated in the nucleus, where it enhanced the transcription of TRAIL-DR5 gene, which amplified the apoptotic response triggered by lupulone. Inhibition of p53 by PFT-α caused only a limited decrease of cell death because TRAIL-DR4 receptor expression remained unaffected by p53 activation. (B) In SW480 cells, lupulone induced apoptosis by activating both the extrinsic and intrinsic (mitochondrial) apoptotic signaling pathways involving TRAIL-DR4/DR5 receptors and caspases activation [9]. As opposed to SW620 cells, p53 played the role of a survival factor in SW480 cells. Indeed, activation of p53 by lupulone caused a down-regulation of TRAIL-DR4 and -DR5 expression and a translocation of p53 from the nucleus to the cytosol associated with an up-regulation of the antiapoptotic Bcl-2 and Mcl-1 proteins favoring a protective effect on mitochondrial function. These prosurvival effects of p53 were reversed by PFT-α, which caused a blocking of p53 in the nucleus enhancing its proapoptotic effects.
Paper: p53 Activates Either Survival or Apoptotic Signaling Responses in Lupulone-Treated Human Colon Adenocarcinoma Cells and Derived Metastatic Cells. Virginie Lamy, et al. Transl Oncol. 2010 Oct;3(5):286-292. PMC2935632, F7
Pathway figure: Schemes of the opposing responses of p53 after lupulone treatment in SW620 and SW480 cells
